MNXR184974: reaction in the MetaNetX namespace

Reaction: hn (MNXM162292) + a cytosine-cytosine (6-4) photoproduct in DNA (MNXM743824) = two adjacent 2'-deoxycytidines in DNA (MNXM743819)
Not balanced or not checked.
Compounds:
- hn (MNXM162292; keggC:C00205)
- a cytosine-cytosine (6-4) photoproduct in DNA (MNXM743824; metacycM:CPD-20740), C18H22N6O16P3*2, charge -3, SMILES [*]OP(=O)([O-])OC[C@H]1O[C@@H]2C[C@@H]1OP(=O)([O-])OC[C@H]1O[C@H](C[C@@H]1OP(=O)([O-])O[*])N1C=CC(=NC1=O)C1C(N)C(N)=NC(=O)N12
- two adjacent 2'-deoxycytidines in DNA (MNXM743819; metacycM:CPD-20735), C18H22N6O16P3*2, charge -3, SMILES [*]OP(=O)([O-])OC[C@H]1O[C@@H](N2C=CC(N)=NC2=O)C[C@@H]1OP(=O)([O-])OC[C@H]1O[C@@H](N2C=CC(N)=NC2=O)C[C@@H]1OP(=O)([O-])O[*]

The same reaction in each source database:
- ModelSEED rxn43113: hn + a cytosine-cytosine (6-4) photoproduct in DNA = H+ + two adjacent 2'-deoxycytidines in DNA
